Organism: Homo sapiens
Source: UniProt tissue, tissue

Members (5):
SLITRK1, SLITRK2, SLITRK3, SLITRK4, SLITRK6

Category: Primitive neuroectodermal tumors